Text mining of the figure suggests these Homo sapiens genes: INS, IGF1, EGF, GAB1, GAB2, IRS1, IRS2, TBC1D1, TBC1D4, TSC2, RHEB, EIF4E, EGFR, IGF1R

Caption: A. Several points of cross-regulation exist between the PI3K-Akt pathway and both the RAS-ERK and AMPK pathways, leading to both reciprocal pathway regulation and convergent regulation of downstream processes. B. Various AGC family kinases can redundantly phosphorylate overlapping sites on key downstream substrates of AKT, thereby altering the regulatory input into these targets.
Paper: AKT/PKB Signaling: Navigating the Network. Brendan D. Manning, et al. Cell. ;169(3):381-405. PMC5546324, F6
Pathway figure: AKT/PKB Signaling: Navigating the Network
